Pathway figure: Hypothesized mechanism by which endothelial cells promote docetaxel resistance of prostate cancer cells
Paper: Endothelial Cells Promote Docetaxel Resistance of Prostate Cancer Cells by Inducing ERG Expression and Activating Akt/mTOR Signaling Pathway. Wenhao Zhou, et al. Front Oncol. 2020;10:584505. PMC7793734, F7
Possible Homo sapiens genes, matched automatically to the figure's text: FGF2, PC, ELL, ERG, MTOR
Possible Mus musculus genes, matched automatically to the figure's text: Fgf2, pc, Ell, El1, Erg, Mtor

Caption: Schematic model of the hypothesized mechanism by which endothelial cells promote docetaxel resistance of prostate cancer cells. Endothelial cells co-cultured with prostate cancer cells can secrete FGF2 into the culture media. FGF2 boosts the expression of the ETS related gene (ERG) gene in prostate cancer cells subsequently. ERG protein activates Akt/mTOR signaling pathway contributing to docetaxel resistance in prostate cancer cells ultimately.
